Putrescine biosynthesis via L-ornithine pathway in Drosophila melanogaster (Fruit fly)

Class: Amine and polyamine biosynthesis

Sub-pathway: putrescine from L-ornithine
Step 1 of 1: Ornithine decarboxylase 1, gene Odc1, UniProt P40807, EC 4.1.1.17
  L-ornithine + H(+) = putrescine + CO2 [RHEA:22964]
  Cofactors: pyridoxal 5'-phosphate
  Regulation: Inhibited by antizyme (AZ) in response to polyamine levels. AZ inhibits the assembly of the functional homodimer by binding to ODC monomers and targeting them for ubiquitin-independent proteolytic destruction by the 26S proteasome.
  Function: Catalyzes the first and rate-limiting step of polyamine biosynthesis that converts ornithine into putrescine, which is the precursor for the polyamines, spermidine and spermine. Polyamines are essential for cell proliferation and are implicated in cellular processes, ranging from DNA replication to apoptosis.
Step 1 of 1: Ornithine decarboxylase 2, gene Odc2, UniProt P40808, EC 4.1.1.17
  L-ornithine + H(+) = putrescine + CO2 [RHEA:22964]
  Cofactors: pyridoxal 5'-phosphate
  Regulation: Inhibited by antizyme (AZ) in response to polyamine levels. AZ inhibits the assembly of the functional homodimer by binding to ODC monomers and targeting them for ubiquitin-independent proteolytic destruction by the 26S proteasome.
  Function: Catalyzes the first and rate-limiting step of polyamine biosynthesis that converts ornithine into putrescine, which is the precursor for the polyamines, spermidine and spermine. Polyamines are essential for cell proliferation and are implicated in cellular processes, ranging from DNA replication to apoptosis.
